MNXR190944: Dephospho-CoA kinase

Reaction: 3'-dephospho-CoA + ATP = H(+) + ADP + CoA
Mass and charge balanced.
Compounds:
- 3'-dephospho-CoA (MNXM1104543; chebi:57328), C21H33N7O13P2S, charge -2, SMILES CC(C)(COP(=O)([O-])OP(=O)([O-])OC[C@H]1O[C@@H](N2C=NC3=C2N=CN=C3N)[C@H](O)[C@@H]1O)[C@@H](O)C(=O)NCCC(=O)NCCS
- ATP (MNXM3; chebi:30616), C10H12N5O13P3, charge -4, SMILES NC1=NC=NC2=C1N=CN2[C@@H]1O[C@H](COP(=O)([O-])OP(=O)([O-])OP(=O)([O-])[O-])[C@@H](O)[C@H]1O
- H(+) (MNXM1; mnx:PROTON), H, charge 1, SMILES [H+]
- ADP (MNXM40333; chebi:456216), C10H12N5O10P2, charge -3, SMILES NC1=NC=NC2=C1N=CN2[C@@H]1O[C@H](COP(=O)([O-])OP(=O)([O-])[O-])[C@@H](O)[C@H]1O
- CoA (MNXM727276; chebi:57287), C21H32N7O16P3S, charge -4, SMILES CC(C)(COP(=O)([O-])OP(=O)([O-])OC[C@H]1O[C@@H](N2C=NC3=C2N=CN=C3N)[C@H](O)[C@@H]1OP(=O)([O-])[O-])[C@@H](O)C(=O)NCCC(=O)NCCS
EC numbers: 2.7.1.24 (dephospho-CoA kinase)

The same reaction in each source database:
- BiGG DPCOAK (Dephospho-CoA kinase): ADP C10H12N5O10P2 + Coenzyme A + H+ = ATP C10H12N5O13P3 + Dephospho-CoA
- BiGG DPCOAK_1 (Dephospho-CoA kinase): ADP C10H12N5O10P2 + Coenzyme A = ATP C10H12N5O13P3 + Dephospho-CoA
- BiGG DPCOAKc (Dephospho-CoAkinase,apicoplast): ADP C10H12N5O10P2 + Coenzyme A + H+ = ATP C10H12N5O13P3 + Dephospho-CoA
- BiGG DPCOAKm (Dephospho CoA kinase mitochondrial): ADP C10H12N5O10P2 + Coenzyme A + H+ = ATP C10H12N5O13P3 + Dephospho-CoA
- KEGG R00130 (ATP:dephospho-CoA 3'-phosphotransferase): ATP + Dephospho-CoA <=> ADP + CoA
- MetaCyc DEPHOSPHOCOAKIN-RXN: 3'-dephospho-CoA + ATP => coenzyme A + ADP + H+
- Rhea 18245: 3'-dephospho-CoA + ATP = ADP + CoA + H(+)
- SABIO-RK 48: ATP + Dephospho-CoA = ADP + Coenzyme A
- ModelSEED rxn00100 (ATP:dephospho-CoA 3'-phosphotransferase; 3'-dephospho-CoA kinase; ATP:3'-dephospho-CoA 3'-phosphotransferase; Dephospho-CoA kinase; Dephosphocoa kinase; R00130; dephospho-CoA kinase; dephospho-CoAkinase; dephosphocoenzyme A kinase; dephosphocoenzyme A kinase (phosphorylating)): ATP + Dephospho-CoA = ADP + CoA + H+
- ModelSEED rxn30214 (Dephosphocoa kinase; 3'-dephospho-CoA kinase; ATP:3'-dephospho-CoA 3'-phosphotransferase; ATP:dephospho-CoA 3'-phosphotransferase; Dephospho-CoA kinase; U97; dephospho-CoA kinase; dephospho-CoAkinase; dephosphocoenzyme A kinase; dephosphocoenzyme A kinase (phosphorylating)): ATP + Dephospho-CoA = ADP + CoA + H+
- ModelSEED rxn33067 (Dephospho-CoA kinase; 3'-dephospho-CoA kinase; ATP:3'-dephospho-CoA 3'-phosphotransferase; ATP:dephospho-CoA 3'-phosphotransferase; Dephosphocoa kinase; dephospho-CoA kinase; dephospho-CoAkinase; dephosphocoenzyme A kinase; dephosphocoenzyme A kinase (phosphorylating); rxn246_x): ATP + Dephospho-CoA = ADP + CoA + H+
- VMH DPCOAK: ATP + Dephospho-CoA => h + ADP + Coenzyme A
- VMH r0033: ATP + Dephospho-CoA => h + Coenzyme A + ADP
